# 5-hydroxytryptamine receptor 5
KEGG ortholog K04161
Symbol: HTR5

Pathways
* Calcium signaling pathway (map04020)
* Neuroactive ligand-receptor interaction (map04080)
* Neuroactive ligand signaling (map04082)
* Serotonergic synapse (map04726)

Functional classification
* KEGG Orthology (KO) > Brite Hierarchies > Protein families: signaling and cellular processes > G protein-coupled receptors
* G protein-coupled receptors > Rhodopsin family > Biogenic amine > Serotonin

Genes in model organisms
* Homo sapiens (human): HTR5A
* Mus musculus (house mouse): Htr5a, Htr5b
* Rattus norvegicus (rat): Htr5a, Htr5b
* Danio rerio (zebrafish): htr5aa, htr5ab

Cross-references
* GO: 0004993

References
* Rees S et al. Cloning and characterisation of the human 5-HT5A serotonin receptor. FEBS Lett 355:242-6 (1994) PMID:7988681
